sintGEM: Carbon metabolism
Organism: Sungouiella intermedia
97 reactions and 73 genes.

1. acetyl-CoA synthetase, EC 6.2.1.1
   acetate + ATP + CoA → acetyl-CoA + AMP + diphosphate  (mitochondrion)
   Genes: YAL054C [Seq_5400] or YAL054C [Seq_924]

2. acetyl-CoA C-acetyltransferase, EC 2.3.1.9
   2 acetyl-CoA ⇌ acetoacetyl-CoA + CoA  (mitochondrion)
   Genes: YPL028W [Seq_639]

3. citrate synthase, EC 2.3.3.1
   acetyl-CoA + H2O + oxaloacetate → citrate + CoA + H+  (mitochondrion)
   Genes: YNR001C [Seq_3526]
   Evidence: PMID 9140965

4. citrate to cis-aconitate(3-), EC 4.2.1.3
   citrate ⇌ cis-aconitate + H2O  (mitochondrion)
   Genes: YJL200C [Seq_194] or YJL200C [Seq_5163]
   Evidence: PMID 21623372

5. cis-aconitate(3-) to isocitrate, EC 4.2.1.3
   cis-aconitate + H2O ⇌ isocitrate  (mitochondrion)
   Genes: YJL200C [Seq_194] or YJL200C [Seq_5163]
   Evidence: PMID 21623372

6. isocitrate dehydrogenase (NAD+), EC 1.1.1.41
   isocitrate + NAD → 2-oxoglutarate + CO2 + NADH  (mitochondrion)
   Genes: YNL037C [Seq_1869] and YOR136W [Seq_4432]
   Evidence: PMID 1644826

7. L-alanine transaminase, EC 2.6.1.2
   2-oxoglutarate + L-alanine ⇌ L-glutamate + pyruvate  (mitochondrion)
   Genes: YLR089C [Seq_3825]

8. aspartate transaminase, EC 2.6.1.1
   L-glutamate + oxaloacetate → 2-oxoglutarate + L-aspartate  (mitochondrion)
   Genes: YKL106W [Seq_985]
   Evidence: PMID 1482685

9. L-erythro-4-hydroxyglutamate:2-oxoglutarate aminotransferase, EC 2.6.1.1
   2-oxoglutarate + erythro-4-hydroxy-L-glutamic acid → 4-hydroxy-2-oxoglutarate + L-glutamate  (mitochondrion)
   Genes: YKL106W [Seq_985]

10. oxoglutarate dehydrogenase (lipoamide), EC 1.2.4.2, 1.8.1.4, 2.3.1.61
   2-oxoglutarate + H+ + lipoamide → CO2 + S(8)-succinyldihydrolipoamide  (mitochondrion)
   Genes: YDR148C [Seq_3016] and YFL018C [Seq_5119] and YIL125W [Seq_4922]
   Evidence: PMID 10224250

11. oxoglutarate dehydrogenase (dihydrolipoamide S-succinyltransferase), EC 1.2.4.2, 1.8.1.4, 2.3.1.61
   CoA + S(8)-succinyldihydrolipoamide → dihydrolipoamide + succinyl-CoA  (mitochondrion)
   Genes: YDR148C [Seq_3016] and YFL018C [Seq_5119] and YIL125W [Seq_4922]
   Evidence: PMID 2178788

12. glycine-cleavage complex (lipoamide), EC 1.2.4.2, 1.4.4.2, 1.8.1.4, 2.1.2.10, 2.3.1.61
   dihydrolipoamide + NAD → H+ + lipoamide + NADH  (mitochondrion)
   Genes: (YAL044C [Seq_3000] and YDR019C [Seq_5046] and YFL018C [Seq_5119] and YMR189W [Seq_1684]) or (YDR148C [Seq_3016] and YFL018C [Seq_5119] and YIL125W [Seq_4922])

13. glycine-cleavage complex (lipoamide), EC 1.4.4.2, 1.8.1.4, 2.1.2.10
   H+ + L-glycine + lipoamide → CO2 + S(8)-aminomethyldihydrolipoamide  (mitochondrion)
   Genes: YAL044C [Seq_3000] and YDR019C [Seq_5046] and YFL018C [Seq_5119] and YMR189W [Seq_1684]

14. glycine-cleavage system (lipoamide), EC 1.4.4.2, 1.8.1.4, 2.1.2.10
   S(8)-aminomethyldihydrolipoamide + THF → 5,10-methylenetetrahydrofolate + ammonium + dihydrolipoamide  (mitochondrion)
   Genes: YAL044C [Seq_3000] and YDR019C [Seq_5046] and YFL018C [Seq_5119] and YMR189W [Seq_1684]

15. glycine hydroxymethyltransferase, EC 2.1.2.1
   L-serine + THF ⇌ 5,10-methylenetetrahydrofolate + H2O + L-glycine  (mitochondrion)
   Genes: YBR263W [Seq_1741] or YBR263W [Seq_2799]
   Evidence: PMID 22672422, 8852837

16. glycine cleavage system, EC 1.4.4.2, 1.8.1.4, 2.1.2.10
   L-glycine + NAD + THF → 5,10-methylenetetrahydrofolate + ammonium + CO2 + NADH  (mitochondrion)
   Genes: YAL044C [Seq_3000] and YDR019C [Seq_5046] and YFL018C [Seq_5119] and YMR189W [Seq_1684]

17. glycine-cleavage complex (lipoylprotein), EC 1.4.4.2, 1.8.1.4, 2.1.2.10
   H+ + L-glycine + lipoylprotein → CO2 + S(8)-aminomethyldihydrolipoylprotein  (mitochondrion)
   Genes: YAL044C [Seq_3000] and YDR019C [Seq_5046] and YFL018C [Seq_5119] and YMR189W [Seq_1684]

18. glycine-cleavage complex (lipoylprotein), EC 1.4.4.2, 1.8.1.4, 2.1.2.10
   S(8)-aminomethyldihydrolipoylprotein + THF → 5,10-methylenetetrahydrofolate + ammonium + dihydrolipoylprotein  (mitochondrion)
   Genes: YAL044C [Seq_3000] and YDR019C [Seq_5046] and YFL018C [Seq_5119] and YMR189W [Seq_1684]

19. glycine-cleavage complex (lipoylprotein), EC 1.4.4.2, 1.8.1.4, 2.1.2.10
   dihydrolipoylprotein + NAD → H+ + lipoylprotein + NADH  (mitochondrion)
   Genes: YAL044C [Seq_3000] and YDR019C [Seq_5046] and YFL018C [Seq_5119] and YMR189W [Seq_1684]

20. succinate-CoA ligase (ADP-forming), EC 6.2.1.5
   ADP + phosphate + succinyl-CoA → ATP + CoA + succinate  (mitochondrion)
   Genes: YGR244C [Seq_812] and YOR142W [Seq_2459]
   Evidence: PMID 9874242

21. succinate dehydrogenase (ubiquinone-6), EC 1.3.5.1
   succinate + ubiquinone-6 ⇌ fumarate + ubiquinol-6  (mitochondrion)
   Genes: (YDR178W [Seq_1638] and YKL148C [Seq_3054] and YKL141W [Seq_2772] and YLL041C [Seq_4387]) or (YDR178W [Seq_4082] and YKL148C [Seq_3054] and YKL141W [Seq_2772] and YLL041C [Seq_4387])
   Evidence: PMID 9929002

22. fumarase, EC 4.2.1.2
   fumarate + H2O ⇌ (S)-malate  (mitochondrion)
   Genes: YPL262W [Seq_4963]
   Evidence: PMID 9627400

23. malate dehydrogenase, EC 1.1.1.37
   (S)-malate + NAD ⇌ H+ + NADH + oxaloacetate  (mitochondrion)
   Genes: YKL085W [Seq_4455]
   Evidence: PMID 9175438

24. malic enzyme (NAD), EC 1.1.1.38
   (S)-malate + NAD → CO2 + NADH + pyruvate  (mitochondrion)
   Genes: YKL029C [Seq_2067]
   Evidence: PMID 9603875, 15491864, 22851014

25. malic enzyme (NADP), EC 1.1.1.38
   (S)-malate + NADP(+) → CO2 + NADPH + pyruvate  (mitochondrion)
   Genes: YKL029C [Seq_2067]
   Evidence: PMID 9603875, 15491864, 22851014

26. isocitrate dehydrogenase, EC 1.1.1.42
   isocitrate + NADP(+) → 2-oxoglutarate + CO2 + NADPH  (mitochondrion)
   Genes: YDL066W [Seq_4931] or YDL066W [Seq_4932]
   Evidence: PMID 1989987, 8099357

27. acetyl-CoA synthetase nuclear, EC 6.2.1.1
   acetate + ATP + CoA → acetyl-CoA + AMP + diphosphate  (nucleus)
   Genes: YAL054C [Seq_5400] or YAL054C [Seq_924]
   Evidence: PMID 16857587

28. aldehyde dehydrogenase (2-methylbutanol, NAD), EC 1.1.1.-, 1.1.1.1, 1.1.1.284
   2-methylbutanal + H+ + NADH → 2-methylbutanol + NAD  (cytoplasm)
   Genes: YMR083W [Seq_1427] or YMR083W [Seq_4855] or YMR083W [Seq_5413] or YDL168W [Seq_594]
   Evidence: PMID 12702265

29. aldehyde dehydrogenase (2-phenylethanol, NAD), EC 1.1.1.-, 1.1.1.1, 1.1.1.284
   H+ + NADH + phenylacetaldehyde → 2-phenylethanol + NAD  (cytoplasm)
   Genes: YMR083W [Seq_1427] or YMR083W [Seq_4855] or YMR083W [Seq_5413] or YDL168W [Seq_594]
   Evidence: PMID 12702265

30. aldehyde dehydrogenase (isoamyl alcohol, NAD), EC 1.1.1.-, 1.1.1.1, 1.1.1.284
   3-methylbutanal + H+ + NADH → isoamylol + NAD  (cytoplasm)
   Genes: YMR083W [Seq_1427] or YMR083W [Seq_4855] or YMR083W [Seq_5413] or YDL168W [Seq_594]
   Evidence: PMID 12702265

31. aldehyde dehydrogenase (isobutyl alcohol, NAD), EC 1.1.1.-, 1.1.1.1, 1.1.1.284
   H+ + isobutyraldehyde + NADH → isobutanol + NAD  (cytoplasm)
   Genes: YMR083W [Seq_1427] or YMR083W [Seq_4855] or YMR083W [Seq_5413] or YDL168W [Seq_594]
   Evidence: PMID 12702265

32. aldehyde dehydrogenase (tryptophol, NAD), EC 1.1.1.-, 1.1.1.1, 1.1.1.284
   H+ + indol-3-ylacetaldehyde + NADH → NAD + tryptophol  (cytoplasm)
   Genes: YMR083W [Seq_1427] or YMR083W [Seq_4855] or YMR083W [Seq_5413] or YDL168W [Seq_594]
   Evidence: PMID 12702265

33. catalase, EC 1.11.1.6
   2 hydrogen peroxide → 2 H2O + oxygen  (peroxisome)
   Genes: YDR256C [Seq_5520]
   Evidence: PMID 9931255

34. citrate to cis-aconitate(3-), cytoplasmic, EC 4.2.1.3
   citrate ⇌ cis-aconitate + H2O  (cytoplasm)
   Genes: YJL200C [Seq_194] or YJL200C [Seq_5163]
   Evidence: PMID 15975908

35. cis-aconitate(3-) to isocitrate, EC 4.2.1.3
   cis-aconitate + H2O ⇌ isocitrate  (cytoplasm)
   Genes: YJL200C [Seq_194] or YJL200C [Seq_5163]
   Evidence: PMID 15975908

36. isocitrate dehydrogenase (NADP), EC 1.1.1.42
   isocitrate + NADP(+) → 2-oxoglutarate + CO2 + NADPH  (cytoplasm)
   Genes: YDL066W [Seq_4931] or YDL066W [Seq_4932]
   Evidence: PMID 9175438

37. aspartate transaminase, EC 2.6.1.1
   2-oxoglutarate + L-aspartate ⇌ L-glutamate + oxaloacetate  (cytoplasm)
   Genes: YLR027C [Seq_4704] or YKL106W [Seq_985]
   Evidence: PMID 1859361

38. phosphoserine transaminase, EC 2.6.1.52
   3-phospho-hydroxypyruvate + L-glutamate → 2-oxoglutarate + 3-phospho-serine  (cytoplasm)
   Genes: YOR184W [Seq_2669]
   Evidence: PMID 8017107

39. L-erythro-4-hydroxyglutamate:2-oxoglutarate aminotransferase, EC 2.6.1.1
   2-oxoglutarate + erythro-4-hydroxy-L-glutamic acid → 4-hydroxy-2-oxoglutarate + L-glutamate  (cytoplasm)
   Genes: YLR027C [Seq_4704]

40. phosphoserine phosphatase (L-serine), EC 3.1.3.3
   3-phospho-serine + H2O → L-serine + phosphate  (cytoplasm)
   Genes: YGR208W [Seq_5126]
   Evidence: PMID 1326413

41. glycine hydroxymethyltransferase, EC 2.1.2.1
   L-serine + THF ⇌ 5,10-methylenetetrahydrofolate + H2O + L-glycine  (cytoplasm)
   Genes: YBR263W [Seq_1741] or YBR263W [Seq_2799]
   Evidence: PMID 8852837

42. 5,10-methylenetetrahydrofolate reductase (NADPH), EC 1.5.1.20
   5,10-methylenetetrahydrofolate + 2 H+ + NADPH → 5-methyltetrahydrofolate + NADP(+)  (cytoplasm)
   Genes: YGL125W [Seq_5278] or YPL023C [Seq_489]
   Evidence: PMID 21623372

43. glucose 6-phosphate dehydrogenase, EC 1.1.1.49
   D-glucose 6-phosphate + NADP(+) → 6-O-phosphono-D-glucono-1,5-lactone + H+ + NADPH  (cytoplasm)
   Genes: YNL241C [Seq_5467]
   Evidence: PMID 2269430

44. 6-phosphogluconolactonase, EC 3.1.1.31
   6-O-phosphono-D-glucono-1,5-lactone + H2O → 6-phospho-D-gluconate + H+  (cytoplasm)
   Genes: YGR248W [Seq_4019]
   Evidence: PMID 14454532

45. phosphogluconate dehydrogenase, EC 1.1.1.44
   6-phospho-D-gluconate + NADP(+) → CO2 + D-ribulose 5-phosphate + NADPH  (cytoplasm)
   Genes: YGR256W [Seq_533]
   Evidence: PMID 24626

46. ribose-5-phosphate isomerase, EC 5.3.1.6
   D-ribulose 5-phosphate ⇌ ribose-5-phosphate  (cytoplasm)
   Genes: YOR095C [Seq_2675]
   Evidence: PMID 9763699

47. phosphoribosylpyrophosphate synthetase, EC 2.7.6.1
   ATP + ribose-5-phosphate → AMP + H+ + PRPP  (cytoplasm)
   Genes: (YKL181W [Seq_356] and YBL068W [Seq_5193]) or (YKL181W [Seq_356] and YHL011C [Seq_2613]) or (YBL068W [Seq_5193] and YOL061W [Seq_957])
   Evidence: PMID 10212224

48. transketolase 1, EC 2.2.1.1
   D-xylulose 5-phosphate + ribose-5-phosphate ⇌ glyceraldehyde 3-phosphate + sedoheptulose 7-phosphate  (cytoplasm)
   Genes: YBR117C [Seq_4796] or YBR117C [Seq_953]
   Evidence: PMID 8268320

49. fructose-bisphosphate aldolase, EC 4.1.2.13
   D-fructose 1,6-bisphosphate ⇌ dihydroxyacetone phosphate + glyceraldehyde 3-phosphate  (cytoplasm)
   Genes: YKL060C [Seq_4943]
   Evidence: PMID 8435847

50. D-fructose 1-phosphate D-glyceraldehyde-3-phosphate-lyase, EC 4.1.2.13
   D-fructose 1-phosphate ⇌ D-glyceraldehyde + dihydroxyacetone phosphate  (cytoplasm)
   Genes: YKL060C [Seq_4943]

51. sedoheptulose 1,7-bisphosphate D-glyceraldehyde-3-phosphate-lyase, EC 4.1.2.13
   sedoheptulose 1,7-bisphosphate ⇌ D-erythrose 4-phosphate + dihydroxyacetone phosphate  (cytoplasm)
   Genes: YKL060C [Seq_4943]

52. transaldolase, EC 2.2.1.2
   glyceraldehyde 3-phosphate + sedoheptulose 7-phosphate ⇌ D-erythrose 4-phosphate + D-fructose 6-phosphate  (cytoplasm)
   Genes: YLR354C [Seq_772]
   Evidence: PMID 8300619

53. transketolase 2, EC 2.2.1.1
   D-erythrose 4-phosphate + D-xylulose 5-phosphate ⇌ D-fructose 6-phosphate + glyceraldehyde 3-phosphate  (cytoplasm)
   Genes: YBR117C [Seq_4796] or YBR117C [Seq_953]

54. glucose-6-phosphate isomerase, EC 5.3.1.9
   D-glucose 6-phosphate ⇌ D-fructose 6-phosphate  (cytoplasm)
   Genes: YBR196C [Seq_4227]
   Evidence: PMID 8435847

55. phosphofructokinase, EC 2.7.1.11
   ATP + D-fructose 6-phosphate → ADP + D-fructose 1,6-bisphosphate + H+  (cytoplasm)
   Genes: YGR240C [Seq_1807] or YGR240C [Seq_4965]
   Evidence: PMID 3007939

56. fructose-bisphosphatase, EC 3.1.3.11
   D-fructose 1,6-bisphosphate + H2O → D-fructose 6-phosphate + phosphate  (cytoplasm)
   Genes: YLR377C [Seq_2122]

57. glyceraldehyde-3-phosphate dehydrogenase, EC 1.2.1.12
   glyceraldehyde 3-phosphate + NAD + phosphate ⇌ 1,3-bisphospho-D-glycerate + H+ + NADH  (cytoplasm)
   Genes: YJR009C [Seq_1373] or YJR009C [Seq_784]
   Evidence: PMID 3905788

58. diphosphoglyceromutase, EC 5.4.2.11
   1,3-bisphospho-D-glycerate ⇌ 2,3-bisphospho-D-glyceric acid + H+  (cytoplasm)
   Genes: YKL152C [Seq_4962]
   Evidence: PMID 6313356

59. phosphoglycerate kinase, EC 2.7.2.3
   1,3-bisphospho-D-glycerate + ADP ⇌ 3-phosphonato-D-glycerate(3-) + ATP  (cytoplasm)
   Genes: YCR012W [Seq_1913]
   Evidence: PMID 6347186

60. phosphoglycerate dehydrogenase, EC 1.1.1.399, 1.1.1.95
   3-phosphonato-D-glycerate(3-) + NAD → 3-phospho-hydroxypyruvate + H+ + NADH  (cytoplasm)
   Genes: YIL074C [Seq_2885]
   Evidence: PMID 12525494

61. phosphoglycerate mutase, EC 5.4.2.11
   3-phosphonato-D-glycerate(3-) ⇌ 2-phospho-D-glyceric acid  (cytoplasm)
   Genes: YOR283W [Seq_1662] or YKL152C [Seq_4962]
   Evidence: PMID 3033435

62. enolase, EC 4.2.1.11
   2-phospho-D-glyceric acid ⇌ H2O + phosphoenolpyruvate  (cytoplasm)
   Genes: YPL281C [Seq_118] or Seq_1398 or YPL281C [Seq_766]
   Evidence: PMID 7520111

63. pyruvate kinase, EC 2.7.1.40
   ADP + H+ + phosphoenolpyruvate → ATP + pyruvate  (cytoplasm)
   Genes: YOR347C [Seq_5168]
   Evidence: PMID 6185493

64. pyruvate carboxylase, EC 6.4.1.1
   ATP + bicarbonate + pyruvate → ADP + H+ + oxaloacetate + phosphate  (cytoplasm)
   Genes: YBR218C [Seq_4242]

65. phosphoenolpyruvate carboxykinase, EC 4.1.1.49
   ATP + oxaloacetate → ADP + CO2 + phosphoenolpyruvate  (cytoplasm)
   Genes: YKR097W [Seq_2468]

66. triose-phosphate isomerase, EC 5.3.1.1
   dihydroxyacetone phosphate ⇌ glyceraldehyde 3-phosphate  (cytoplasm)
   Genes: YDR050C [Seq_4983]
   Evidence: PMID 6759603

67. phosphofructokinase (s7p), EC 2.7.1.11
   ATP + sedoheptulose 7-phosphate → ADP + H+ + sedoheptulose 1,7-bisphosphate  (cytoplasm)
   Genes: YGR240C [Seq_1807] or YGR240C [Seq_4965]

68. sedoheptulose bisphosphatase, EC 3.1.3.37
   sedoheptulose 1,7-bisphosphate → phosphate + sedoheptulose 7-phosphate  (cytoplasm)
   Genes: YKR043C [Seq_1778]
   Evidence: PMID 21663798, 22672422

69. ribulose 5-phosphate 3-epimerase, EC 5.1.3.1
   D-ribulose 5-phosphate ⇌ D-xylulose 5-phosphate  (cytoplasm)
   Genes: YJL121C [Seq_5197]
   Evidence: PMID 9032985

70. L-serine deaminase, EC 4.3.1.17, 4.3.1.19
   L-serine → ammonium + pyruvate  (cytoplasm)
   Genes: YCL064C [Seq_4516] or YCL064C [Seq_5112]
   Evidence: PMID 2194168

71. isocitrate lyase, EC 4.1.3.1, 4.1.3.30
   isocitrate → glyoxylate + succinate  (cytoplasm)
   Genes: YER065C [Seq_1208]

72. alanine glyoxylate aminotransferase, EC 2.6.1.44
   glyoxylate + L-alanine → L-glycine + pyruvate  (cytoplasm)
   Genes: YFL030W [Seq_3693]

73. malate synthase, EC 2.3.3.9
   acetyl-CoA + glyoxylate + H2O → (S)-malate + CoA + H+  (cytoplasm)
   Genes: YNL117W [Seq_1577] or YNL117W [Seq_2236]

74. fumarase, cytoplasmic, EC 4.2.1.2
   fumarate + H2O ⇌ (S)-malate  (cytoplasm)
   Genes: YPL262W [Seq_4963]
   Evidence: PMID 11585823, 20231875

75. cysteine synthase, EC 2.5.1.47, 2.5.1.49
   hydrogen sulfide + O-acetyl-L-serine → acetate + H+ + L-cysteine  (cytoplasm)
   Genes: YLR303W [Seq_3670]
   Evidence: PMID 21623372, 7765825

76. acetyl-CoA synthetase, EC 6.2.1.1
   acetate + ATP + CoA → acetyl-CoA + AMP + diphosphate  (cytoplasm)
   Genes: YAL054C [Seq_5400] or YAL054C [Seq_924]
   Evidence: PMID 8910545

77. acetyl-CoA C-acetyltransferase, EC 2.3.1.9
   2 acetyl-CoA ⇌ acetoacetyl-CoA + CoA  (cytoplasm)
   Genes: YPL028W [Seq_639]

78. dihydroxyacetone kinase, EC 2.7.1.28, 2.7.1.29
   ATP + glycerone → ADP + dihydroxyacetone phosphate + H+  (cytoplasm)
   Genes: YFL053W [Seq_3725]

79. hexokinase (D-fructose:ATP), EC 2.7.1.1
   ATP + D-fructose → ADP + D-fructose 6-phosphate + H+  (cytoplasm)
   Genes: YLR446W [Seq_1160] or YGL253W [Seq_4642]

80. hexokinase (D-glucose:ATP), EC 2.7.1.1, 2.7.1.2
   ATP + D-glucose → ADP + D-glucose 6-phosphate + H+  (cytoplasm)
   Genes: YLR446W [Seq_1160] or YDR516C [Seq_4734] or YGL253W [Seq_4642]
   Evidence: PMID 6394965

81. hexokinase (D-mannose:ATP), EC 2.7.1.1
   ATP + D-mannose → ADP + D-mannose 6-phosphate + H+  (cytoplasm)
   Genes: YLR446W [Seq_1160] or YGL253W [Seq_4642]

82. isocitrate dehydrogenase (NADP+), peroxisomal, EC 1.1.1.42
   isocitrate + NADP(+) → 2-oxoglutarate + CO2 + NADPH  (peroxisome)
   Genes: YDL066W [Seq_4931] or YDL066W [Seq_4932]
   Evidence: PMID 9175438

83. aspartate transaminase, EC 2.6.1.1
   2-oxoglutarate + L-aspartate ⇌ L-glutamate + oxaloacetate  (peroxisome)
   Genes: YLR027C [Seq_4704]
   Evidence: PMID 9288922

84. tyrosine transaminase, EC 2.6.1.1
   3-(4-hydroxyphenyl)pyruvate + L-glutamate → 2-oxoglutarate + L-tyrosine  (peroxisome)
   Genes: YLR027C [Seq_4704]

85. L-erythro-4-hydroxyglutamate:2-oxoglutarate aminotransferase, EC 2.6.1.1
   2-oxoglutarate + erythro-4-hydroxy-L-glutamic acid → 4-hydroxy-2-oxoglutarate + L-glutamate  (peroxisome)
   Genes: YLR027C [Seq_4704]

86. citrate synthase, peroxisomal, EC 2.3.3.16
   acetyl-CoA + H2O + oxaloacetate → citrate + CoA + H+  (peroxisome)
   Genes: YNR001C [Seq_3526]
   Evidence: PMID 10587442

87. malate dehydrogenase, peroxisomal, EC 1.1.1.37
   (S)-malate + NAD ⇌ H+ + NADH + oxaloacetate  (peroxisome)
   Genes: YDL078C [Seq_1274]
   Evidence: PMID 9175438

88. itaconate-CoA ligase (ADP-forming), EC 6.2.1.5
   ATP + CoA + itaconate ⇌ ADP + itaconyl-CoA + phosphate  (mitochondrion)
   Genes: YGR244C [Seq_812] and YOR142W [Seq_2459]
   Evidence: PMID 9874242

89. L-threonine deaminase, EC 4.3.1.17, 4.3.1.19
   L-threonine → 2-oxobutanoate + ammonium  (cytoplasm)
   Genes: YCL064C [Seq_4516] or YCL064C [Seq_5112]
   Evidence: PMID 1628804

90. L-threonine deaminase, EC 4.3.1.19
   L-threonine → 2-oxobutanoate + ammonium  (mitochondrion)
   Genes: YER086W [Seq_5343]
   Evidence: PMID 3289762

91. malate synthase, EC 2.3.3.9
   acetyl-CoA + glyoxylate + H2O → (S)-malate + CoA + H+  (peroxisome)
   Genes: YNL117W [Seq_1577] or YNL117W [Seq_2236]
   Evidence: PMID 11846793

92. O-acetylhomoserine (thiol)-lyase, EC 2.5.1.47, 2.5.1.49
   methanethiol + O-acetyl-L-homoserine → acetate + H+ + L-methionine  (cytoplasm)
   Genes: YLR303W [Seq_3670]
   Evidence: PMID 15042590

93. O-acetylhomoserine (thiol)-lyase, EC 2.5.1.47, 2.5.1.49
   hydrogen sulfide + O-acetyl-L-homoserine → acetate + H+ + L-homocysteine  (cytoplasm)
   Genes: YLR303W [Seq_3670]
   Evidence: PMID 15042590

94. tetrahydrofolate aminomethyltransferase, EC 1.4.4.2, 1.8.1.4, 2.1.2.10
   5,10-methenyl-THF + H2O → 5-formyltetrahydrofolic acid + H+  (mitochondrion)
   Genes: YAL044C [Seq_3000] and YDR019C [Seq_5046] and YFL018C [Seq_5119] and YMR189W [Seq_1684]

95. formaldehyde dehydrogenase, EC 1.1.1.-, 1.1.1.1, 1.1.1.284
   formaldehyde + glutathione + NAD → H+ + NADH + S-formylglutathione  (cytoplasm)
   Genes: YDL168W [Seq_594]

96. S-formylglutathione hydralase, EC 3.1.2.12
   H2O + S-formylglutathione ⇌ formate + glutathione + H+  (cytoplasm)
   Genes: YJL068C [Seq_3379]

97. formate dehydrogenase, EC 1.2.1.2
   formate + NAD → CO2 + NADH  (cytoplasm)
   Genes: YOR388C [Seq_1471]